Cholesterol Metabolism in Homo sapiens
Subsystem of Bordbar2011_TissueSpecific-Myocyte_MetablicNetwork (BioModels MODEL1111070002), a genome-scale metabolic model of Homo sapiens. It holds 32 reactions and 34 genes.

reaction | equation | compartment | EC | gene rule | PMID
acyl-coA cholesterol acyltransferase, myocyte | Cholesterol + 0.001 Averaged fatty acyl CoA, human myocyte → 0.001 Cholesterol ester, myocyte + CoA | cytoplasm | - | NM_003101.4 or NM_003578.3 or (NM_003101.4 and NM_003578.3) | -
cholesterol esterase, human myocyte | Cholesterol + 0.028 docosahexaenoate (C22:6, n-3) + 0.015 docosapentaenoate (C22:5, n-3) + 0.018 eicosapentaenoate (C20:5, n-3) + 0.011 eicosatrienoate (C20:3, n-6) + 0.119 eicosatetraenoate (C20:4, n-6) + H+ + 0.224 hexadecanoate (n-C16:0) + 0.008 hexadecenoate (C16:1, n-7) + 0.003 heptadecanoate (C17:0) + 0.137 octadecanoate (n-C18:0) + 0.106 octadecenoate (C18:1, n-9) + 0.007 octadecatrienoate (C18:3, n-3) + 0.312 octadecadienoate (C18:2, n-6) + 0.002 pentadecanoate (C15:0) + 0.01 tetradecanoate (C14:0) ⇌ 0.001 Cholesterol ester, myocyte + H2O | cytoplasm | - | NM_001807.3 | -
7-dehydrocholesterol reductase | 7-Dehydrodesmosterol + H+ + NADPH → Desmosterol + NADP+ | endoplasmic_reticulum | - | NM_001360.1 | -
delta24-sterol reductase | Desmosterol + H+ + NADPH → Cholesterol + NADP+ | endoplasmic_reticulum | - | NM_014762.2 | -
dimethylallyltranstransferase | Dimethylallyl diphosphate + Isopentenyl diphosphate → Geranyl diphosphate + Diphosphate | cytoplasm | 2.5.1.1 | NM_002004.2 | -
geranyltranstransferase | Geranyl diphosphate + Isopentenyl diphosphate → Farnesyl diphosphate + Diphosphate | cytoplasm | 2.5.1.10 | NM_002004.2 | -
Hydroxymethylglutaryl CoA reductase | CoA + (R)-Mevalonate + 2 NADP+ ⇌ 2 H+ + Hydroxymethylglutaryl-CoA + 2 NADPH | cytoplasm | 1.1.1.34 | NM_000859.1 | -
Hydroxymethylglutaryl CoA synthase | Acetoacetyl-CoA + Acetyl-CoA + H2O → CoA + H+ + Hydroxymethylglutaryl-CoA | cytoplasm | - | NM_002130.4 or NM_001098272.1 | -
Hydroxymethylglutaryl CoA synthase (ir) | Acetoacetyl-CoA + Acetyl-CoA + H2O → CoA + H+ + Hydroxymethylglutaryl-CoA | mitochondrion | - | NM_005518.2 | -
mevalonate kinase (atp) | ATP + (R)-Mevalonate → (R)-5-Phosphomevalonate + ADP + H+ | peroxisome | - | NM_000431.1 | -
phosphomevalonate kinase, reversible, peroxisome | (R)-5-Phosphomevalonate + ATP ⇌ (R)-5-Diphosphomevalonate + ADP | peroxisome | - | NM_006556.2 | -
diphosphomevalonate decarboxylase | (R)-5-Diphosphomevalonate + ATP → ADP + CO2 + Isopentenyl diphosphate + Phosphate | peroxisome | - | - | -
isopentenyl-diphosphate D-isomerase, peroxisomal | Isopentenyl diphosphate ⇌ Dimethylallyl diphosphate | peroxisome | - | NM_033261.2 or NM_004508.2 | -
inorganic diphosphatase, endoplasmic reticulum | H2O + Diphosphate → H+ + 2 Phosphate | endoplasmic_reticulum | 3.6.1.1 | NM_000151.1 or NM_138387.2 or NM_001081686.1 or NM_021176.1 | -
Squalene synthase, endoplasmic reticulum | 2 Farnesyl diphosphate + H+ + NADPH → NADP+ + 2 Diphosphate + Squalene | endoplasmic_reticulum | - | NM_004462.3 | -
Squalene epoxidase, endoplasmic reticular | H+ + NADPH + O2 + Squalene → (S)-Squalene-2,3-epoxide + H2O + NADP+ | endoplasmic_reticulum | - | NM_003129.3 | -
lanosterol synthase, endoplasmic reticulum | (S)-Squalene-2,3-epoxide → Lanosterol | endoplasmic_reticulum | - | NM_001001438.1 or NM_002340.3 | -
cytochrome P450 lanosterol 14-alpha-demethylase | 2 H+ + Lanosterol + 3 NADPH + 3 O2 → 4,4-dimethylcholesta-8,14,24-trienol + Formate + 4 H2O + 3 NADP+ | endoplasmic_reticulum | - | NM_000786.2 | -
C-14 sterol reductase, endoplasmic reticulum | 4,4-dimethylcholesta-8,14,24-trienol + H+ + NADPH → 4,4-dimethylzymosterol + NADP+ | endoplasmic_reticulum | - | NM_003273.1 | -
C-4 sterol methyl oxidase (4,4-dimethylzymosterol), endoplasmic reticulum | 4,4-dimethylzymosterol + 2 H+ + 3 NADPH + 3 O2 → 4-Methylzymosterol intermediate 1 + 4 H2O + 3 NADP+ | endoplasmic_reticulum | - | NM_001017369.1 or NM_006745.3 | -
C-3 sterol dehydrogenase NADH, (4-methylzymosterol) | 4-Methylzymosterol intermediate 1 + NAD+ → 4-Methylzymosterol intermediate 2 + CO2 + NADH | endoplasmic_reticulum | - | NM_015922.1 | -
C-4 methyl sterol oxidase NADH | 4-Methylzymosterol intermediate 2 + NAD+ + O2 → CO2 + H+ + NADH + zymosterone | endoplasmic_reticulum | - | NM_001017369.1 or NM_006745.3 | -
C-3 sterol keto reductase (zymosterol), endoplasmic reticulum | H+ + NADPH + zymosterone → NADP+ + Zymosterol | endoplasmic_reticulum | - | NM_003725.2 or NM_016142.1 or NM_016371.2 or NM_002153.1 | -
cholestenol delta-isomerase | Zymosterol ⇌ 5alpha-Cholesta-7,24-dien-3beta-ol | endoplasmic_reticulum | - | NM_006579.1 | -
delta24-sterol reductase | 5alpha-Cholesta-7,24-dien-3beta-ol + H+ + NADPH → Lathosterol + NADP+ | endoplasmic_reticulum | - | NM_014762.2 | -
3-beta-hydroxysteroid-delta(8),delta(7)-isomerase | Zymostenol ⇌ Lathosterol | endoplasmic_reticulum | - | NM_006579.1 | -
lathosterol oxidase (NAD), endoplasmic reticulum | H+ + Lathosterol + NADH + O2 → 7-Dehydrocholesterol + 2 H2O + NAD+ | endoplasmic_reticulum | - | NM_001024956.1 or NM_006918.3 | -
7-dehydrocholesterol reductase | 7-Dehydrocholesterol + H+ + NADPH → Cholesterol + NADP+ | endoplasmic_reticulum | - | NM_001360.1 | -
lathosterol oxidase (NADP), endoplasmic reticulum | H+ + Lathosterol + NADPH + O2 → 7-Dehydrocholesterol + 2 H2O + NADP+ | endoplasmic_reticulum | - | NM_006918.3 or NM_001024956.1 | -
delta24-sterol reductase | H+ + NADPH + Zymosterol → NADP+ + Zymostenol | endoplasmic_reticulum | - | NM_014762.2 | -
C-4 methyl sterol oxidase NADPH | 4-Methylzymosterol intermediate 2 + NADP+ + O2 → CO2 + H+ + NADPH + zymosterone | endoplasmic_reticulum | - | NM_006745.3 or NM_001017369.1 | -
C-3 sterol dehydrogenase NADPH, (4-methylzymosterol) | 4-Methylzymosterol intermediate 1 + NADP+ → 4-Methylzymosterol intermediate 2 + CO2 + NADPH | endoplasmic_reticulum | - | NM_015922.1 | -

Genes: NM_003101.4, NM_003578.3, NM_003273.1, NM_015922.1, NM_003725.2, NM_016142.1, NM_016371.2, NM_002153.1, NM_001017369.1, NM_006745.3, NM_001807.3, NM_006579.1, NM_001360.1, NM_002004.2, NM_000859.1, NM_002130.4, NM_001098272.1, NM_005518.2, NM_033261.2, NM_004508.2, NM_001024956.1, NM_006918.3, NM_000786.2, NM_001001438.1, NM_002340.3, NM_000431.1, NM_006556.2, NM_000151.1, NM_138387.2, NM_001081686.1, NM_021176.1, NM_003129.3, NM_004462.3, NM_014762.2